Complex: HSF1-IER5-PP2A complex
Species: Homo sapiens
Database: CORUM
Description: IER5 forms a ternary complex with HSF1 and PP2A to dephosphorylate and activate HSF1.
Functions: protein dephosphorylation
Cell line: HEK293T cells
Purification: anti tag coimmunoprecipitation; fluorescence microscopy
Reference: PMID 26754925

Subunits (4):
- HSF1 (heat shock transcription factor 1): Heat shock factor protein 1
- IER5 (immediate early response 5): Immediate early response gene 5 protein
- PPP2CA (protein phosphatase 2 catalytic subunit alpha): Serine/threonine-protein phosphatase 2A catalytic subunit alpha isoform
- PPP2R2A (protein phosphatase 2 regulatory subunit Balpha): Serine/threonine-protein phosphatase 2A 55 kDa regulatory subunit B alpha isoform
